MNXR172227: protein deglycase

Reaction: N2-Acetyl-N6-(1-hydroxy-2-oxopropyl)lysine + H2O = (R)-lactate + N-acetyl-L-lysine
Not balanced or not checked.
Compounds:
- N2-Acetyl-N6-(1-hydroxy-2-oxopropyl)lysine (MNXM1099707; sabiorkM:30154)
- H2O (WATER; mnx:WATER), H2O, charge 0, SMILES [H]O[H]
- (R)-lactate (MNXM1371362; chebi:16004), C3H5O3, charge -1, SMILES C[C@@H](O)C(=O)[O-]
- N-acetyl-L-lysine (MNXM587476; chebi:61512), C8H16N2O3, charge 0, SMILES CC(=O)N[C@@H](CCCC[NH3+])C(=O)[O-]
EC numbers: 3.5.1.124 (protein deglycase)

The same reaction in each source database:
- SABIO-RK 14340: H2O + N2-Acetyl-N6-(1-hydroxy-2-oxopropyl)lysine = Lactate + N-Acetyllysine
